The biosynthetic pathway of the anthocyanins
The influence of postharvest UV-C treatment on anthocyanin biosynthesis in fresh-cut red cabbage. Jie Wu, et al. Sci Rep. 2017;7:5232. PMC5507880, F4

The biosynthetic pathway of the anthocyanins. Scheme displaying the biosynthetic pathway of Cy-3-O-(sinapoyl)(sinapoyl)-diglucoside-5-O-glucosidein red cabbage. The biosynthetic pathway of anthocyanidins leads to the biosynthesis of cyanidin, which is further modified with several glycosyl and acyl moieties added in a species specific manner by glycosyltransferases and acyltransferases (indicated by dotted lines).

Automatic matches of the figure's words to Homo sapiens gene names (unchecked): LYST
